Compound: Dioncophylline A
KEGG compound C12336

## Properties
Formula: C24H27NO3
Exact mass: 377.1991
Mol weight: 377.47

## Classification
Phytochemical compounds > Alkaloids > Alkaloids derived by amination reactions > Acetate derived alkaloids

## Cross-references
CAS: 60142-17-8
PubChem: 582726
ChEBI: 31504
KNApSAcK: C00025302
J-GLOBAL: J410.486B
